UDP-N-acetyl-alpha-D-glucosamine biosynthesis in Legionella pneumophila (strain Corby)

Class: Nucleotide-sugar biosynthesis

Sub-pathway: N-acetyl-alpha-D-glucosamine 1-phosphate from alpha-D-glucosamine 6-phosphate (route II)
Step 2 of 2: Bifunctional protein GlmU, gene glmU (LPC_3161), UniProt A5II48, EC 2.7.7.23, 2.3.1.157
  alpha-D-glucosamine 1-phosphate + acetyl-CoA = N-acetyl-alpha-D-glucosamine 1-phosphate + CoA + H(+) [RHEA:13725]
  N-acetyl-alpha-D-glucosamine 1-phosphate + UTP + H(+) = UDP-N-acetyl-alpha-D-glucosamine + diphosphate [RHEA:13509]
  Cofactors: Mg(2+)
  Location: Cytoplasm
  Function: Catalyzes the last two sequential reactions in the de novo biosynthetic pathway for UDP-N-acetylglucosamine (UDP-GlcNAc). The C-terminal domain catalyzes the transfer of acetyl group from acetyl coenzyme A to glucosamine-1-phosphate (GlcN-1-P) to produce N-acetylglucosamine-1-phosphate (GlcNAc-1-P), which is converted into UDP-GlcNAc by the transfer of uridine 5-monophosphate (from uridine 5-triphosphate), a reaction catalyzed by the N-terminal domain.
  Evidence for the pathway: by sequence model

Sub-pathway: UDP-N-acetyl-alpha-D-glucosamine from N-acetyl-alpha-D-glucosamine 1-phosphate
Step 1 of 1: Bifunctional protein GlmU, gene glmU (LPC_3161), UniProt A5II48, EC 2.7.7.23, 2.3.1.157
  alpha-D-glucosamine 1-phosphate + acetyl-CoA = N-acetyl-alpha-D-glucosamine 1-phosphate + CoA + H(+) [RHEA:13725]
  N-acetyl-alpha-D-glucosamine 1-phosphate + UTP + H(+) = UDP-N-acetyl-alpha-D-glucosamine + diphosphate [RHEA:13509]
  Cofactors: Mg(2+)
  Location: Cytoplasm
  Function: Catalyzes the last two sequential reactions in the de novo biosynthetic pathway for UDP-N-acetylglucosamine (UDP-GlcNAc). The C-terminal domain catalyzes the transfer of acetyl group from acetyl coenzyme A to glucosamine-1-phosphate (GlcN-1-P) to produce N-acetylglucosamine-1-phosphate (GlcNAc-1-P), which is converted into UDP-GlcNAc by the transfer of uridine 5-monophosphate (from uridine 5-triphosphate), a reaction catalyzed by the N-terminal domain.
  Evidence for the pathway: by sequence model
